penilactone D + o-quinone methide + H(+) = penilactone B
Rhea reaction RHEA:70103

Participants:
- penilactone D [penilactone D(2−)]: CHEBI:188934; formula C16H14O8, charge -2; SMILES CC(=O)c1cc(C)c(O)c(CC2=C([O-])[C@H](CC(=O)[O-])OC2=O)c1O
- o-quinone methide [ortho-quinone methide]: CHEBI:188927; formula C10H10O3, charge 0; SMILES C=C1C(=O)C(C)=CC(C(C)=O)=C1O
- H(+) [hydron]: CHEBI:15378; formula H, charge 1; SMILES [H+]
- penilactone B [penilactone B(1−)]: CHEBI:188936; formula C26H25O11, charge -1; SMILES CC(=O)c1cc(C)c(O)c(C[C@@]23Cc4c(O)c(C(C)=O)cc(C)c4O[C@]2(O)[C@H](CC(=O)[O-])OC3=O)c1O
Reaction SMILES (left to right): CC(=O)C1=CC(C)=C(O)C(CC2=C([O-])[C@H](CC(=O)[O-])OC2=O)=C1O.C=C1C(=O)C(C)=CC(C(C)=O)=C1O.[H+]>>CC(=O)C1=CC(C)=C2O[C@]3(O)[C@H](CC(=O)[O-])OC(=O)[C@]3(CC3=C(O)C(C)=CC(C(C)=O)=C3O)CC2=C1O
Status: approved, chemically balanced.
Comment: This reaction can occur spontaneously (non-enzymatic Michael addition).

Literature: PMID:30811183
